Pathway figure: Comparison of the consequences of excessive STAT3 activation in muscle and cancer cells
Paper: Targeting the JAK2/STAT3 Pathway—Can We Compare It to the Two Faces of the God Janus?. Anna Jaśkiewicz, et al. Int J Mol Sci. 2020 Nov;21(21):8261. PMC7663396, F2

Caption: Comparison of the consequences of excessive STAT3 activation in muscle and cancer cells. STAT3 hyperactivity in myocytes leads to an increase (marked with an up arrow) in caspase activity, leading to universal stress proteins’ (USP) involvement. In the area of muscle tissue, a decrease in myogenin and MyoD expression (marked with a down arrow), and a weakening of the AMP-activated protein kinase (AMPK)/mTOR signal pathway were observed, which induces the process of muscle cachexia. Neoplastic cells increase the level (marked with an up) of angiogenesis, metastasis, proliferation, and inhibition of apoptosis. In this case, these events lead to the progression of the neoplastic process. On the other hand, tumor cells secrete pro-inflammatory cytokines, including IL-6, which additionally stimulate the activation of STAT3 (marked with +), intensifying pathological changes in skeletal muscles and stimulating tumor progression.
